GNGT1: innate immunity interactions
Curated in InnateDB. Organism: Homo sapiens.

- IKBKG interacts with GNGT1 (physical association). protein array, PMID 20098747